One subsystem of Sco-GEM, a genome-scale metabolic model of Streptomyces coelicolor A3(2): 1 reaction and 2 genes.
The model file names no subsystems; reactions are grouped by the subsystem or pathway that their identifiers have in BiGG, VMH, KEGG or MetaCyc, so a group may be only a fragment of its pathway.

1. cholest-4-en-3-one,NADH:oxygen oxidoreductase (26-hydroxylating)
   cholest-4-en-3-one + H+ + NADH + O2 => (25S)-26-hydroxycholest-4-en-3-one + H2O + NAD+  (cytoplasm)
   Genes: G_SCO0583 or G_SCO3636
   Rhea 31946; KEGG R09859; MetaNetX MNXR113260

Subsystem: Steroid degradation